A compound

[Properties]
  Formula: C7H7Cl
  Exact mass: 126.0236
  Mol weight: 126.5835

Name of this compound: 4-Chlorotoluene
KEGG compound C14451

[Cross-references]
  CAS: 106-43-4
  PubChem: 17395451
  ChEBI: 34401
  PDB-CCD: C4O[PDBj]
  NIKKAJI: J3.610B
